gamma-Coniceine (cpd07027) in ModelSEED biochemistry

formula C8H15N, charge 0, mass 126.0; SMILES CCCC1=NCCCC1; InChIKey PQSOVRNZJIENNW-UHFFFAOYSA-N

KEGG C10138; MetaCyc CPD-9424

Formed in:
- 5-aminooctanal => H2O + H+ + gamma-Coniceine (rxn25280)
Consumed in:
- gamma-Coniceine => octanoate (rxn12152)
- NADPH + 2 H+ + gamma-Coniceine <=> NADP + Coniine (rxn12153, EC 1.5.1.-)
- H2O + H+ + gamma-Coniceine <=> H2 + conhydrinone (rxn28411)
- O2 + gamma-Coniceine + Donor-H2 <=> H2O + Acceptor + conhydrinone (rxn44653)
- O2 + gamma-Coniceine + Donor-H2 <=> H2O + H+ + Acceptor + 5-hydroxy-gamma-coniceine (rxn46821)